Possible Homo sapiens genes, matched automatically to the figure's text: PTCRA, FBP1

Caption: Simplified model of transcriptional regulation of central metabolic pathways and cellular activities. General overview (A) and details of the acetate pathway (B). The flow of metabolites including energy currency metabolites such as NAD(P)H and ATP is indicated in black. Pathway regulation by transcription and sigma factors is indicated in pink: activation (+, line ending arrow) and inhibition (−, line ending bar). Regulation of transcription and sigma factors by metabolites and low molecular weight signal molecules is indicated in blue: activation/stabilisation (+, line ending arrow) and deactivation (−, line ending bar). The list of abbreviations is found at the end of the Additional file : Figure S9. The construction of this simplified model of transcriptional regulation is based on data found in RegulonDB (http://regulondb.ccg.unam.mx/) [].
Paper: The metabolic potential of Escherichia coli BL21 in defined and rich medium. Zhaopeng Li, et al. Microb Cell Fact. 2014;13:45-45. PMC4021462, Figure 6
Pathway figure: Simplified model of transcriptional regulation of central metabolic pathways and cellular activities
